Cyclohexylsulfamate: biotransformation pathway (enviPath, EAWAG-BBD)

Sodium cyclohexylsulfamate (CHS-Na), also known as sodium cyclamate, was a widely used sweetening agent. It was banned for general use in 1969 because of the suspicion of carcinogenicity and metabolic conversion to cyclohexylamine (CHA), a toxic substance. A Pseudomonas species can desulfate CHS-Na to CHA using the enzyme cyclamate sulfamatase ([http://www.ncbi.nlm.nih.gov/pubmed/4209783|Nimura et al., 1974]). Also, this bacterium can deamine cyclohexylamine (CHA) to cyclohexanone (CHnone) using the enzyme cyclohexylamine oxidase (CHA-oxidase) ([http://www.ncbi.nlm.nih.gov/pubmed/18451|Tokieda et al., 1977]).